Relations of Homo sapiens ASTL in Comparative Toxicogenomics Database, through Pathway Commons

ASTL is affected by Aflatoxin B2 alpha [PMID 30157460]; Resveratrol [PMID 23557933]; S-(1,2-dichlorovinyl)-L-cysteine [PMID 35811015]; aristolochic acid A [PMID 33212167]; benzo[a]pyrene [PMID 27901495]; benzo[e]pyrene [PMID 30157460]; lipopolysaccharide [PMID 35811015]; methapyrilene [PMID 30157460]; sodium arsenite [PMID 25879800].